Pathway figure: Connections between circadian cycles, C/EBPs and the NAD+-Sirt1 pathway may affect G-CSF induced granulopoiesis
Paper: Circadian rhythms and cancer. Sigal Gery, et al. Cell Cycle. ;9(6):1097-1103. PMC5884684, F1
Possible Homo sapiens genes, matched automatically to the figure's text: CLOCK, BMAL1, SIRT1, CEBPA

Caption: Connections between circadian cycles, C/EBPs and the NAD+-Sirt1 pathway may affect G-CSF induced granulopoiesis. The circadian oscillator is composed of transcriptional feedback loops (Red). Clock and Bmal1 drive expression of core clock genes Per, Cry and Rev-Erbα which in turn, inhibit Clock/Bmal1 activity. Throughout the body, these clock cycles are embedded into tissue-specific pathways to sustain local rhythmic physiologies. The Clock/NAD+-Sirt1 feedback loop (brown) couples circadian oscillations to metabolism. Diurnal cytokine patterns link circadian regulation to hematopoietic processes (orange). C/EBP transcription factors may form a feedback loop with the circadian clock (purple) as they regulate core clock genes and are themselves rhythmically expressed in some tissues. In myeloid cells, C/EBPs are part of a feedback loop (green) that regulates granulocyte colony stimulating factor (G-CSF) and G-CSF receptor (G-CSFR) in a NAD+-Sirt1 dependent manner, leading to induction of granulopoiesis.
